# Mos (Mos proto-oncogene, serine/threonine kinase)

Organism: Mus musculus
Source: PhosphoSitePlus kinase-substrate dataset
Notation: residue and position, then seven residues on each side, with modifiable residues in lower case

Substrates (2):
- Mos (Mos proto-oncogene, serine/threonine kinase): S25 SVDSRSCsIPLVAPR (in vitro); S232 DLRCRQAsPHHIGGT in Pkinase (in vitro); S3 _____MPsPLSLCRY (in vitro, human kinase)
- Myod1 (myogenic differentiation 1): S237 YSEAAREsRPGKSAA in Myf5 (in vivo and in vitro)
